CD276 (CD276 molecule)
Signalling relations curated in SPIKE. Organism: Homo sapiens.

- Upstream: MIR29A inhibits (-) CD276. Luciferase activity assay [Xu 2009, PMID 19584290]